Reaction: H2O + N-Succinyl-L-histidine <-> L-Histidine + Succinate (SABIO-RK)

Geobacillus kaustophilus: In linear amides (EC 3.5.1), GK0924 (Q5L1H1). Source: Evolution of enzymatic activities in the enolase superfamily: N-succinylamino acid racemase and a new pathway for the irreversible conversion of D- to L-amino acids (PMID 16584181).
  - H2O + N-Succinyl-L-histidine => L-Histidine + Succinate; recombinant; pH 7.4, 25 °C; kcat 1.5 ± 0.1 s^-1, kcat/Km(N-Succinyl-L-histidine) 1.4e+04 ± 3000 M^-1 s^-1, Km(N-Succinyl-L-histidine) 0.13 ± 0.02 M